Organism: Bordetella parapertussis (strain 12822 / ATCC BAA-587 / NCTC 13253)

Sub-pathway: L-glutamate 5-semialdehyde from L-glutamate
Step 1 of 2: Glutamate 5-kinase, gene proB (BPP0308), UniProt Q7W1P3, EC 2.7.2.11
  L-glutamate + ATP = L-glutamyl 5-phosphate + ADP [RHEA:14877]
  Location: Cytoplasm
  Function: Catalyzes the transfer of a phosphate group to glutamate to form L-glutamate 5-phosphate.
  Evidence for the pathway: by sequence model
Step 2 of 2: Gamma-glutamyl phosphate reductase, gene proA (BPP1728), UniProt Q7W9M7, EC 1.2.1.41
  L-glutamate 5-semialdehyde + phosphate + NADP(+) = L-glutamyl 5-phosphate + NADPH + H(+) [RHEA:19541]
  Location: Cytoplasm
  Evidence for the pathway: by sequence model

Sub-pathway: L-glutamate 5-semialdehyde from L-ornithine
Step 1 of 1: Ornithine aminotransferase, gene rocD (BPP0748), UniProt Q7W1E4, EC 2.6.1.13
  a 2-oxocarboxylate + L-ornithine = L-glutamate 5-semialdehyde + an L-alpha-amino acid [RHEA:13877]
  Cofactors: pyridoxal 5'-phosphate
  Location: Cytoplasm
  Evidence for the pathway: by sequence model

Pathway: L-proline biosynthesis (amino-acid biosynthesis) in Bordetella parapertussis (strain 12822 / ATCC BAA-587 / NCTC 13253).
